Reaction: (R)-prunasin beta-D-glucohydrolase
KEGG reaction R02558

Equation:
Prunasin + H2O <=> Mandelonitrile + D-Glucose

Compounds:
  H2O (C00001, H2O)
  D-Glucose (C00031, C6H12O6)
  Mandelonitrile (C00561, C8H7NO)
  Prunasin (C00844, C14H17NO6)

Substrate-product pairs:
  Mandelonitrile / Prunasin (RC00397)
  D-Glucose / Prunasin (RC00746)

Pathways:
  Cyanoamino acid metabolism (map00460)
  Metabolic pathways (map01100)
  Biosynthesis of secondary metabolites (map01110)

Enzymes:
  prunasin beta-glucosidase (EC 3.2.1.118)
  beta-glucosidase (EC 3.2.1.21)

Orthologs:
  beta-glucosidase (K01188): Arabidopsis BGLU11, BGLU40, BGLU1, BGLU4, BGLU5, BGLU6, BGLU21, BGLU22, ATA27, BGLU14, BGLU33, BGLU15, BGLU28, BGLU29, BGLU17, PEN2, BGLU25, PYK10, BGLU19, AT3G47050, BGLU27, BGLU16, DIN2, BGLU7, BGLU8, BGLU3, BGLU9, BGLU10, BGLU2, BGLU31, BGLU32, BGLU24, BGLU42, BGLU12, BGLU13, BGLU41
  beta-glucosidase (bglX, K05349): Arabidopsis AT3G47000, AT3G47010, AT3G47040, AT5G04885, AT5G20940, AT5G20950; E. coli bglX
  beta-glucosidase (bglB, K05350): human GBA3; Arabidopsis BGLU45, BGLU46, BGLU43, BGLU44, BGLU47
  prunasin beta-glucosidase (PH, K13032)

Cross-references:
  RHEA: 16492
